MNXR119855: reaction in the MetaNetX namespace

Reaction: notoamide T (MNXM1100500) = Stephacidin A_130074 (MNXM1100710)
Not balanced or not checked.
Compounds:
- notoamide T (MNXM1100500; metacycM:CPD-17358), C26H31N3O3, charge 0, SMILES CC(C)=CCC1=C(O)C=CC2=C1NC1=C2CC23NC(=O)C4(CCCN4C2=O)C[C@H]3C1(C)C
- Stephacidin A_130074 (MNXM1100710; chebi:182636), C26H29N3O3, charge 0, SMILES CC1(C)C=CC2=C(C=CC3=C2NC2=C3C[C@@]34NC(=O)[C@]5(CCCN5C3=O)CC4C2(C)C)O1

The same reaction in each source database:
- MetaCyc RXN-16107: notoamide T => stephacidin A
- ModelSEED rxn42598: notoamide T = 2 H+ + (+)-stephacidin A
